4'-phosphopantetheine phosphatase
EC 3.1.3.110
Class: Hydrolases > Acting on ester bonds > Phosphoric-monoester hydrolases
Systematic name: 4'-phosphopantetheine phosphohydrolase
Also called: thnH (gene name); PANK4 (gene name)

[Reaction]
  4'-phosphopantetheine + H2O = pantetheine + phosphate

[Reactions in KEGG]
  Pantetheine 4'-phosphate + H2O <=> Pantetheine + Orthophosphate (R10748)

[Substrates]
  4'-phosphopantetheine; H2O

[Products]
  pantetheine; phosphate

[Pathways]
  Carbapenem biosynthesis (map00332)

[Comment]
  The enzyme has been characterized from mammals and from the bacterium Streptantibioticus cattleyicolor. In mammals it hydrolyses excess 4'-phosphopantetheine to prevent cell damage. In S. cattleyicolor it participates in the biosynthesis of the beta-lactam antibiotic thienamycin.

[Orthologs]
  4'-phosphopantetheine phosphatase (thnH, K18569)

[History]
  EC 3.1.3.110 created 2024

[References]
  Freeman MF et al. Four enzymes define the incorporation of coenzyme A in thienamycin biosynthesis. Proc Natl Acad Sci U S A 105:11128-33 (2008) PMID:18678912
  Huang L et al. A family of metal-dependent phosphatases implicated in metabolite damage-control. Nat Chem Biol 12:621-7 (2016) PMID:27322068
